Data on one enzyme class from the literature (BRENDA)
Reaction: L-lysine + O2 + H2O = (S)-2-amino-6-oxohexanoate + H2O2 + NH3
Natural substrates and products in Marinomonas mediterranea: L-lysine + O2 + H2O -> 2-aminoadipate 6-semialdehyde + H2O2 + NH3 (the enzyme shows antibacterial activity) [Lucas-Elio 2006]; L-lysine + O2 + H2O -> (S)-2-amino-6-oxohexanoate + H2O2 + NH3 [Okazaki 2013a, Sehanobish 2015, Chacon-Verdu 2015, Matsui 2015, Sehanobish 2014, Okazaki 2013b]; L-lysine + O2 + H2O -> 2-aminoadipate 6-semialdehyde + H2O2 + NH3 (100% activity) [Matsuda 2010, Molina-Quintero 2010]; L-ornithine + O2 + 2 H2O -> (2S)-2-hydroxy-5-oxopentanoate + 2 NH3 + H2O2 (3.2% activity compared to L-lysine) [Matsuda 2010]; no activity with L-phenylalanine, L-arginine, L-tyrosine, L-histidine, and L-leucine [Matsuda 2010]; no activity with L-arginine and meso-2,6-diaminopimelic acid [Molina-Quintero 2010]; L-lysine + O2 + H2O -> 2-aminoadipate 6-semialdehyde + H2O2 + NH3 [BRENDA reference 725998]
Substrates and products in Marinomonas mediterranea: the enzyme shows antibacterial activity [Lucas-Elio 2005]; alpha-N-acetyl-L-lysine + H2O -> N-acetyl-6-oxo-L-norleucine + H2O2 + NH3 (91.9% of the activity with L-lysine) [Gomez 2006]; L-lysine + O2 + H2O -> 2-aminoadipate 6-semialdehyde + H2O2 + NH3 (high stereospecificity for L-lysine) [Gomez 2006]; L-ornithine + O2 + H2O -> 5-oxo-L-norvaline + H2O2 + NH3 (15.1% of activity with L-lysine) [Gomez 2006]; L-lysine + O2 + H2O -> 2-aminoadipate 6-semialdehyde + H2O2 + NH3 [Lucas-Elio 2006]; L-lysine + O2 + H2O2 -> 2-aminoadipate 6-semialdehyde + NH3 + H2O2 [Mai-Prochnow 2008]; no activity with morpholinepropanesulfonic acid, trehalose, and tricine [Mai-Prochnow 2008]; L-lysine + O2 + H2O -> (S)-2-amino-6-oxohexanoate + H2O2 + NH3 (100% activity) [Matsui 2015]; L-ornithine + O2 + H2O -> ? + H2O2 + NH3 (15.1% activity compared to L-lysine) [Matsui 2015]; alternative electron acceptors like 2,6-dichloroinophenol, ferricyanide, NAD+, amicyanin or cytochrome C-550 cannot effectively substitute for O2 in the reaction [Sehanobish 2014]
Cofactors in Marinomonas mediterranea: cysteine tryptophylquinone [Okazaki 2013a, Chacon-Verdu 2015, Sehanobish 2014]; lysyl-tyrosyl quinone [Matsuda 2010]; cysteine tryptophylquinone (dependent on) [Sehanobish 2015]
Activators (+) in Marinomonas mediterranea: NaCl (highest enzyme activity is obtained by incubation with 1.6 M NaCl, which is approximately 1.5fold higher than that of the untreated enzyme) [Matsui 2015]
Inhibitors (-) in Marinomonas mediterranea: 3-aminopropanenitrile (0.2 mM, 91% inhibition) [Gomez 2006]; 6-aminocaproic acid (0.2 mM, 72% inhibition) [Gomez 2006]; amiloride [Gomez 2006]; aminoguanidine [Gomez 2006]; cadaverine (0.2 mM, 74% inhibition) [Gomez 2006]
KM in Marinomonas mediterranea: 0.0018 mM for L-lysine (in 15 mM potassium phosphate buffer (pH 7.0), at 25°C) [Matsuda 2010]; 0.0039 mM for L-lysine (wild type enzyme, at pH 7.5 and 25°C) [Sehanobish 2015]; 0.048 mM for L-lysine (mutant enzyme C448A, at pH 7.5 and 25°C) [Sehanobish 2015]; 0.052 mM for L-lysine (mutant enzyme K530A, at pH 7.5 and 25°C) [Sehanobish 2015]; 0.113 mM for L-lysine (mutant enzyme K530R, at pH 7.5 and 25°C) [Sehanobish 2015]; 0.129 mM for L-lysine (mutant enzyme Y211F, at pH 7.5 and 25°C) [Sehanobish 2015]; 0.142 mM for L-lysine (mutant enzyme C448D, at pH 7.5 and 25°C) [Sehanobish 2015]; 0.199 mM for O2 (wild type enzyme, at pH 7.5 and 25°C) [Sehanobish 2015]; 0.386 mM for O2 (mutant enzyme C448D, at pH 7.5 and 25°C) [Sehanobish 2015]; 0.522 mM for O2 (mutant enzyme Y211F, at pH 7.5 and 25°C) [Sehanobish 2015]; 0.543 mM for O2 (mutant enzyme C448A, at pH 7.5 and 25°C) [Sehanobish 2015]; 0.706 mM for O2 (mutant enzyme K530R, at pH 7.5 and 25°C) [Sehanobish 2015]; 1.043 mM for O2 (mutant enzyme K530A, at pH 7.5 and 25°C) [Sehanobish 2015]; 0.0018 mM for L-lysine (at pH and °C) [Matsui 2015]; 0.0032 mM for L-lysine (at pH 7.5 and 25°C) [Sehanobish 2014]; 0.0372 mM for O2 (at pH 7.5 and 25°C) [Sehanobish 2014]
kcat in Marinomonas mediterranea: 0.19 s-1 for L-lysine (mutant enzyme Y211F, at pH 7.5 and 25°C) [Sehanobish 2015]; 0.29 s-1 for L-lysine (mutant enzyme C448D, at pH 7.5 and 25°C) [Sehanobish 2015]; 0.34 s-1 for L-lysine (wild type enzyme, at pH 7.5 and 25°C) [Sehanobish 2015]; 0.39 s-1 for L-lysine (mutant enzyme C448A, at pH 7.5 and 25°C) [Sehanobish 2015]; 0.68 s-1 for L-lysine (mutant enzyme K530R, at pH 7.5 and 25°C) [Sehanobish 2015]; 1.2 s-1 for L-lysine (mutant enzyme K530A, at pH 7.5 and 25°C) [Sehanobish 2015]; 0.22 s-1 for L-lysine (at pH 7.5 and 25°C) [Sehanobish 2014]
Specific activity in Marinomonas mediterranea: 36.9 µmol/min/mg (in 15 mM potassium phosphate buffer (pH 7.0), at 25°C) [Matsuda 2010]
Expression in Marinomonas mediterranea: up-regulated (enzyme activity is induced at the posttranscriptional level by L-lysine as well as by L-arginine and meso-2,6-diaminopimelic acid) [Molina-Quintero 2010]; the expression of the lysine-epsilon oxidase activity requires functional copies of both genes lodA and lodB since mutants lacking either lodA or lodB do not show any enzyme activity [BRENDA reference 725998]
Localisation in Marinomonas mediterranea: cytoplasm [Okazaki 2013a]; extracellular [BRENDA reference 725998]
Source tissue in Marinomonas mediterranea: culture medium (at death phase of growth) [Lucas-Elio 2005]; culture supernatant [Gomez 2006]; from blood plasma and serum [Matsuda 2010]
Variants in Marinomonas mediterranea: C448A (the mutation causes large increases in the Km values for L-lysine) [Sehanobish 2015]; C448D (the mutation causes large increases in the Km values for L-lysine) [Sehanobish 2015]; K530A (the variant exhibits diminished levels of cysteine tryptophylquinone but significantly increased kcat value. The mutation causes large increases in the Km values for L-lysine) [Sehanobish 2015]; K530R (the variant exhibits diminished levels of cysteine tryptophylquinone but significantly increased kcat value. The mutation causes large increases in the Km values for L-lysine) [Sehanobish 2015]; Y211A (the variant the highest level of cysteine tryptophylquinone but exhibits no activity) [Sehanobish 2015]; Y211E (the variant the highest level of cysteine tryptophylquinone but exhibits no activity) [Sehanobish 2015]; Y211F (the mutant has reduced levels of cysteine tryptophylquinone but near normal levels of kcat. The mutation causes large increases in the Km values for L-lysine) [Sehanobish 2015]; W581A (inactive) [Chacon-Verdu 2015]
Subunits in Marinomonas mediterranea: two major bands of 97000 Da and 185000 Da appear in denaturing SDS-PAGE [Lucas-Elio 2005]; dimer (2 * 80880, dimeric in solution) [Okazaki 2013a]; tetramer (4 * 80880, tetrameric in crystal state) [Okazaki 2013a]; x * 97000, SDS-PAGE [Matsuda 2010]; x * 200000, SDS-PAGE, intracellular enzyme is detected as two bands of approximately 95000 and 200000 Da [BRENDA reference 725998]; x * 95000, SDS-PAGE, intracellular enzyme is detected as two bands of approximately 95000 and 200000 Da [BRENDA reference 725998]; x * 85000, SDS-PAGE [Chacon-Verdu 2015]; x * 83071, calculated from amino acid sequence [Chacon-Verdu 2015]; homodimer (2 * 97000, SDS-PAGE) [Matsui 2015]
Molecular weight in Marinomonas mediterranea: 160000 Da (gel filtration, non-denaturing) [Lucas-Elio 2005]; 80880 Da (calculated from amino acid sequence) [Okazaki 2013a]; 97000 Da (x * 97000, SDS-PAGE) [Matsuda 2010]; 95000 Da (x * 95000, SDS-PAGE, intracellular enzyme is detected as two bands of approximately 95000 and 200000 Da) [BRENDA reference 725998]; 200000 Da (x * 200000, SDS-PAGE, intracellular enzyme is detected as two bands of approximately 95000 and 200000 Da) [BRENDA reference 725998]; 160000 Da (gel filtration) [Matsui 2015]
pH optimum in Marinomonas mediterranea: 7.5 [Sehanobish 2014]
pH range in Marinomonas mediterranea: at pH 7, the incubation of the samples at temperatures below inactivation produces a characteristic and reliable increase in activity. This activation is already noticeable at 50°C for treatments longer than 1 h [Lucas-Elio 2005]
Temperature optimum in Marinomonas mediterranea: 55 °C [Matsui 2015]
Temperature range in Marinomonas mediterranea: at pH 7, the incubation of the samples at temperatures below inactivation produces a characteristic and reliable increase in activity. This activation is already noticeable at 50°C for treatments longer than 1 h [Lucas-Elio 2005]
Thermal stability in Marinomonas mediterranea: 70 °C (pH 5 and 7, 1 h, antibacterial activity is stable up to 70) [Lucas-Elio 2005]; 75 °C (heat exposure at temperatures up to 75°C and pH 7 cause a conformational change in the marinocine structure leading to this rare strong activation, but temperatures above 75°C cause the denaturation in marinocine clearly observed in the electrophoresis experiments, with appearance of the two bands of 97000 Da and 185000Da) [Lucas-Elio 2005]
Stability in Marinomonas mediterranea: quite resistant to hydrolytic enzymes [Lucas-Elio 2005]
Crystal structure in Marinomonas mediterranea: sitting drop vapor diffusion method, crystal structure resolved to 1.98 A resolution, Protein Data Bank codes 3WEU and 3WEV [Okazaki 2013a]; in complex with L-lysine [Okazaki 2013b]
Cloning in Marinomonas mediterranea: expressed in Escherichia coli S17-1 (lambdapir) cells [BRENDA reference 725998]; expressed in Escherichia coli Rosetta cells [Sehanobish 2015]; expressed in Escherichia coli Rosetta(DE3) cells [Chacon-Verdu 2015, Sehanobish 2014]; expressed in Escherichia coli BL21(DE3) cells [Matsui 2015]
Purification in Marinomonas mediterranea: High Q strong anion-exchange chromatography [Mai-Prochnow 2008]; gel filtration on Sephacryl S-300, subsequent column chromatograpyh on DEAE-Toyopearl [Okazaki 2013a]; Mono Q column chromatography [Matsuda 2010]; Ni-NTA agarose column chromatography [BRENDA reference 725998]; Ni-NTA resin column chromatography [Chacon-Verdu 2015]; Ni-NTA column chromatography and DEAE cellulose column chromatography [Sehanobish 2014]
Application in Marinomonas mediterranea: medicine (L-lysine epsilon-oxidase can be used for diagnosis based on plasma L-lysine concentration) [Matsuda 2010]
Substrates and products in Pseudoalteromonas tunicata: D-lysine + O2 + H2O2 -> ? [Mai-Prochnow 2008]; L-lysine + O2 + H2O2 -> 2-aminoadipate 6-semialdehyde + NH3 + H2O2 [Mai-Prochnow 2008]; no activity with morpholinepropanesulfonic acid, trehalose, and tricine [Mai-Prochnow 2008]
KM in Pseudoalteromonas tunicata: 0.02491 mM for L-lysine [Mai-Prochnow 2008]; 2.08 mM for D-Lysine [Mai-Prochnow 2008]
Purification in Pseudoalteromonas tunicata: High Q strong anion-exchange chromatography [Mai-Prochnow 2008]
Natural substrates and products in Marinomonas mediterranea NBRC 103028: L-lysine + O2 + H2O -> (S)-2-amino-6-oxohexanoate + H2O2 + NH3 [Okazaki 2013a, Sehanobish 2015, Chacon-Verdu 2015, Matsui 2015, Sehanobish 2014, Okazaki 2013b]
Substrates and products in Marinomonas mediterranea NBRC 103028: L-lysine + O2 + H2O -> (S)-2-amino-6-oxohexanoate + H2O2 + NH3 (100% activity) [Matsui 2015]; L-ornithine + O2 + H2O -> ? + H2O2 + NH3 (15.1% activity compared to L-lysine) [Matsui 2015]; alternative electron acceptors like 2,6-dichloroinophenol, ferricyanide, NAD+, amicyanin or cytochrome C-550 cannot effectively substitute for O2 in the reaction [Sehanobish 2014]
Natural substrates and products in Marinomonas mediterranea MMB-1: L-lysine + O2 + H2O -> 2-aminoadipate 6-semialdehyde + H2O2 + NH3 (100% activity) [Molina-Quintero 2010]; no activity with L-arginine and meso-2,6-diaminopimelic acid [Molina-Quintero 2010]; L-lysine + O2 + H2O -> 2-aminoadipate 6-semialdehyde + H2O2 + NH3 [BRENDA reference 725998]
Substrates and products in Caulobacter vibrioides / Chromobacterium violaceum: L-lysine + O2 + H2O2 -> 2-aminoadipate 6-semialdehyde + NH3 + H2O2 [Mai-Prochnow 2008]; no activity with morpholinepropanesulfonic acid, trehalose, and tricine [Mai-Prochnow 2008]
Purification in Caulobacter vibrioides / Chromobacterium violaceum: High Q strong anion-exchange chromatography [Mai-Prochnow 2008]
Natural substrates and products in Marinomonas mediterranea NBRC 103028T: L-lysine + O2 + H2O -> 2-aminoadipate 6-semialdehyde + H2O2 + NH3 (100% activity) [Matsuda 2010]; L-ornithine + O2 + 2 H2O -> (2S)-2-hydroxy-5-oxopentanoate + 2 NH3 + H2O2 (3.2% activity compared to L-lysine) [Matsuda 2010]; no activity with L-phenylalanine, L-arginine, L-tyrosine, L-histidine, and L-leucine [Matsuda 2010]

Enzyme: EC 1.4.3.20: L-lysine 6-oxidase.
Class: Oxidoreductases > Acting on the CH-NH2 group of donors > With oxygen as acceptor
Synonyms: ALPP, epsilon-lysine oxidase, L-lysine epsilon-oxidase, L-lysine-epsilon oxidase, L-lysine-epsilon-oxidase, Lod, LodA, lysine-epsilon oxidase, lysine-epsilon-oxidase, marinocine, marinocine antimicrobial protein
Protein in Marinomonas mediterranea: studied in [Lucas-Elio 2005, Gomez 2006, Mai-Prochnow 2008, Matsuda 2010, BRENDA reference 725998]; lodA (F2JXJ3) [Lucas-Elio 2006, Okazaki 2013a, Molina-Quintero 2010, Sehanobish 2015, Chacon-Verdu 2015, Matsui 2015, Sehanobish 2014, Okazaki 2013b]
Names used in Marinomonas mediterranea: marinocine [Lucas-Elio 2005, Sehanobish 2015]; L-lysine-epsilon oxidase [Gomez 2006]; Lod [Gomez 2006, Molina-Quintero 2010, BRENDA reference 725998]; LodA [Gomez 2006, Mai-Prochnow 2008, Molina-Quintero 2010, BRENDA reference 725998, Sehanobish 2015, Chacon-Verdu 2015, Matsui 2015, Sehanobish 2014, Okazaki 2013b]; marinocine antimicrobial protein [Lucas-Elio 2006]; L-lysine epsilon-oxidase [Matsuda 2010, Matsui 2015, Okazaki 2013b]; lysine-epsilon-oxidase [Molina-Quintero 2010, Sehanobish 2014]; lysine-epsilon oxidase [BRENDA reference 725998]; epsilon-lysine oxidase [Sehanobish 2015]; L-lysine-epsilon-oxidase [Chacon-Verdu 2015]
Protein in Pseudoalteromonas tunicata: studied in [Mai-Prochnow 2008]
Names used in Pseudoalteromonas tunicata: ALPP [Mai-Prochnow 2008]
Protein in Marinomonas mediterranea NBRC 103028: lodA (F2JXJ3) [Okazaki 2013a, Sehanobish 2015, Chacon-Verdu 2015, Matsui 2015, Sehanobish 2014, Okazaki 2013b]
Protein in Marinomonas mediterranea MMB-1: lodA (F2JXJ3) [Molina-Quintero 2010]; studied in [BRENDA reference 725998]
Protein in Caulobacter vibrioides / Chromobacterium violaceum: studied in [Mai-Prochnow 2008]
Protein in Marinomonas mediterranea NBRC 103028T: studied in [Matsuda 2010]

References:
[Lucas-Elio 2005] Lucas-Elio, P.; Hernandez, P.; Sanchez-Amat, A.; Solano, F. Purification and partial characterization of marinocine, a new broad-spectrum antibacterial protein produced by Marinomonas mediterranea (2005), Biochim. Biophys. Acta, 1721, 193-203.
[Gomez 2006] Gomez, D.; Lucas-Elio, P.; Sanchez-Amat, A.; Solano, F. A novel type of lysine oxidase: L-lysine-epsilon-oxidase (2006), Biochim. Biophys. Acta, 247; 1764, 1577-1585.
[Lucas-Elio 2006] Lucas-Elio, P.; Gomez, D.; Solano, F.; Sanchez-Amat, A. The antimicrobial activity of marinocine, synthesized by Marinomonas mediterranea, is due to hydrogen peroxide generated by its lysine oxidase activity (2006), J. Bacteriol., 188, 2493-2501.
[Mai-Prochnow 2008] Mai-Prochnow, A.; Lucas-Elio, P.; Egan, S.; Thomas, T.; Webb, J.S.; Sanchez-Amat, A.; Kjelleberg, S. Hydrogen peroxide linked to lysine oxidase activity facilitates biofilm differentiation and dispersal in several gram-negative bacteria (2008), J. Bacteriol., 190, 5493-5501.
[Okazaki 2013a] Okazaki, S.; Nakano, S.; Matsui, D.; Akaji, S.; Inagaki, K Asano, Y.: X-Ray crystallographic evidence for the presence of the cysteine tryptophylquinone cofactor in L-lysine {varepsilon}-oxidase from Marinomonas mediterranea (2013), J. Biochem., 154, 233-236.
[Matsuda 2010] Matsuda, M.; Asano, Y. Determination of plasma and serum L-lysine using L-lysine epsilon-oxidase from Marinomonas mediterranea NBRC 103028T (2010), Anal. Biochem., 406, 19-23.
[Molina-Quintero 2010] Molina-Quintero, L.R.; Lucas-Elio, P.; Sanchez-Amat, A. Regulation of the Marinomonas mediterranea antimicrobial protein lysine oxidase by L-lysine and the sensor histidine kinase PpoS (2010), Appl. Environ. Microbiol., 76, 6141-6149.
[BRENDA reference 725998] BRENDA reference 725998 
[Sehanobish 2015] Sehanobish, E.; Chacon-Verdu, M.D.; Sanchez-Amat, A.; Davidson, V.L. Roles of active site residues in LodA, a cysteine tryptophylquinone dependent epsilon-lysine oxidase (2015), Arch. Biochem. Biophys., 579, 26-32 .
[Chacon-Verdu 2015] Chacon-Verdu, M.D.; Campillo-Brocal, J.C.; Lucas-Elio, P.; Davidson, V.L.; Sanchez-Amat, A. Characterization of recombinant biosynthetic precursors of the cysteine tryptophylquinone cofactors of l-lysine-epsilon-oxidase and glycine oxidase from Marinomonas mediterranea (2015), Biochim. Biophys. Acta, 1854, 1123-1131 .
[Matsui 2015] Matsui, D.; Asano, Y. Heterologous production of L-lysine epsilon-oxidase by directed evolution using a fusion reporter method (2015), Biosci. Biotechnol. Biochem., 79, 1473-1480 .
[Sehanobish 2014] Sehanobish, E.; Shin, S.; Sanchez-Amat, A.; Davidson, V.L. Steady-state kinetic mechanism of LodA, a novel cysteine tryptophylquinone-dependent oxidase (2014), FEBS Lett., 588, 752-756 .
[Okazaki 2013b] Okazaki, S.; Nakano, S.; Matsui, D.; Akaji, S.; Inagaki, K.; Asano, Y. X-ray crystallographic evidence for the presence of the cysteine tryptophylquinone cofactor in L-lysine alpha-oxidase from Marinomonas mediterranea (2013), J. Biochem., 154, 233-236 .